Equation: D-lyxose = D-xylulose
Left side:
- D-lyxose [aldehydo-D-lyxose]: CHEBI:16789; formula C5H10O5, charge 0; SMILES O=C[C@@H](O)[C@@H](O)[C@H](O)CO
Right side:
- D-xylulose: CHEBI:17140; formula C5H10O5, charge 0; SMILES O=C(CO)[C@@H](O)[C@H](O)CO
Reaction SMILES (left to right): O=C[C@@H](O)[C@@H](O)[C@H](O)CO>>O=C(CO)[C@@H](O)[C@H](O)CO
Status: approved, chemically balanced.

Enzymes curated in Swiss-Prot (8 proteins, 8 organisms):
- Cohnella laeviribosi: (A3E7Z6; experimental; PMID:17189362)
- Escherichia coli O157:H7: Z5688 (A0A6M7H989; experimental; PMID:20615418)
- Marinomonas mediterranea (strain ATCC 700492 / JCM 21426 / NBRC 103028 / MMB-1): Marme_2490 (F2JVT6; experimental; PMID:29107017)
- Serratia proteamaculans: lyxi (D5MTT1; experimental; PMID:20695994)
- Thermobifida fusca (Thermomonospora fusca): manI (A0A077LPS9; experimental)
- Thermofilum sp. (strain ex4484_79): B6U94_07925 (A0A256XLS3; experimental; PMID:34422783)
- Thermosediminibacter oceani (strain ATCC BAA-1034 / DSM 16646 / JW/IW-1228P): Toce_1877 (D9RZ53; experimental)
- Bacillus subtilis (strain 168): ydaE (P96578; by similarity)

Literature: PMID:14304839, PMID:17189362

Enzyme classification: EC 5.3.1.15, D-lyxose ketol-isomerase
Gene Ontology function: GO:0047828 D-lyxose ketol-isomerase activity
Cross-references: MetaCyc D-LYXOSE-KETOL-ISOMERASE-RXN; KEGG R01898
Rhea entry RHEA:14201.
